Organism: Pseudomonas aeruginosa PAO1
Location: Cytoplasmic
General function: cellular protein metabolic process, translation
Specific function: structural constituent of ribosome

Protein: 50S ribosomal protein L29 (rpmC, PA4255)